CDK9 (cyclin dependent kinase 9)
Bos taurus, PhosphoSitePlus kinase-substrate dataset

Notation: residue and position, then seven residues on each side, with modifiable residues in lower case

Substrates (1):
- MBP (myelin basic protein): S164 GRDsRSGsPMARR__ in Myelin_MBP (in vitro, human kinase); T97 KNIVtPRtPPPSQGK in Myelin_MBP (in vitro, human kinase)
